6-phosphogluconolactonase (pgl, PA3182); also called 6-P-gluconolactonase, Pgl

Organism: Pseudomonas aeruginosa PAO1
Location: Cytoplasmic
General function: Involved in 6-phosphogluconolactonase activity
Specific function: Catalyzes the hydrolysis of 6-phosphogluconolactone to 6-phosphogluconate

Metabolites:
6-Phosphogluconic acid; 6-Phosphonoglucono-D-lactone; Hydrogen ion; Water

Gene Ontology:
Function: 6-phosphogluconolactonase activity; carboxylesterase activity; catalytic activity; hydrolase activity; hydrolase activity, acting on ester bonds
Process: alcohol metabolic process; carbohydrate metabolic process; glucose catabolic process; glucose metabolic process; hexose metabolic process; metabolic process; monosaccharide metabolic process; pentose-phosphate shunt; primary metabolic process; small molecule metabolic process